Reaction: alpha-D-glucose (MNXM1105027) + beta-cellopentaose (MNXM736140) = beta-D-cellohexaose (MNXM736496) + H2O (WATER)
Mass and charge balanced.
Compounds:
- alpha-D-glucose (MNXM1105027; chebi:17925), C6H12O6, charge 0, SMILES OC[C@H]1O[C@H](O)[C@H](O)[C@@H](O)[C@@H]1O
- beta-cellopentaose (MNXM736140; chebi:49536), C30H52O26, charge 0, SMILES OC[C@H]1O[C@@H](O[C@H]2[C@H](O)[C@@H](O)[C@H](O[C@H]3[C@H](O)[C@@H](O)[C@H](O[C@H]4[C@H](O)[C@@H](O)[C@H](O[C@H]5[C@H](O)[C@@H](O)[C@H](O)O[C@@H]5CO)O[C@@H]4CO)O[C@@H]3CO)O[C@@H]2CO)[C@H](O)[C@@H](O)[C@@H]1O
- beta-D-cellohexaose (MNXM736496; chebi:49533), C36H62O31, charge 0, SMILES OC[C@H]1O[C@@H](O[C@H]2[C@H](O)[C@@H](O)[C@H](O[C@H]3[C@H](O)[C@@H](O)[C@H](O[C@H]4[C@H](O)[C@@H](O)[C@H](O[C@H]5[C@H](O)[C@@H](O)[C@H](O[C@H]6[C@H](O)[C@@H](O)[C@H](O)O[C@@H]6CO)O[C@@H]5CO)O[C@@H]4CO)O[C@@H]3CO)O[C@@H]2CO)[C@H](O)[C@@H](O)[C@@H]1O
- H2O (WATER; mnx:WATER), H2O, charge 0, SMILES [H]O[H]

The same reaction in each source database:
- ModelSEED: H2O + Cellohexaose = Cellopentaose + alpha-D-Glucose

Names: R06109; 1,4-beta-D-Glucan glucohydrolase; glucan 1,4-beta-glucosidase
EC numbers: 3.2.1.74 (glucan 1,4-beta-glucosidase)
Source identifiers: ModelSEED rxn15523
MetaNetX MNXR173422
